Organism: Acinetobacter baylyi (strain ATCC 33305 / BD413 / ADP1)

Sub-pathway: pyridoxine 5'-phosphate from D-erythrose 4-phosphate
Step 2 of 5: Erythronate-4-phosphate dehydrogenase, gene pdxB (ACIAD2667), UniProt Q6F943, EC 1.1.1.290
  4-phospho-D-erythronate + NAD(+) = (R)-3-hydroxy-2-oxo-4-phosphooxybutanoate + NADH + H(+) [RHEA:18829]
  Location: Cytoplasm
  Evidence for the pathway: by sequence model
Step 3 of 5: Phosphoserine aminotransferase, gene serC (ACIAD2647), UniProt Q6F961, EC 2.6.1.52
  O-phospho-L-serine + 2-oxoglutarate = 3-phosphooxypyruvate + L-glutamate [RHEA:14329]
  4-(phosphooxy)-L-threonine + 2-oxoglutarate = (R)-3-hydroxy-2-oxo-4-phosphooxybutanoate + L-glutamate [RHEA:16573]
  Cofactors: pyridoxal 5'-phosphate
  Location: Cytoplasm
  Evidence for the pathway: by sequence model
Step 5 of 5: Pyridoxine 5'-phosphate synthase, gene pdxJ (ACIAD2577), UniProt Q3V7G6, EC 2.6.99.2
  3-amino-2-oxopropyl phosphate + 1-deoxy-D-xylulose 5-phosphate = pyridoxine 5'-phosphate + phosphate + 2 H2O + H(+) [RHEA:15265]
  Location: Cytoplasm
  Function: Catalyzes the complicated ring closure reaction between the two acyclic compounds 1-deoxy-D-xylulose-5-phosphate (DXP) and 3-amino-2-oxopropyl phosphate (1-amino-acetone-3-phosphate or AAP) to form pyridoxine 5'-phosphate (PNP) and inorganic phosphate.
  Evidence for the pathway: by sequence model

Pathway: pyridoxine 5'-phosphate biosynthesis (cofactor biosynthesis) in Acinetobacter baylyi (strain ATCC 33305 / BD413 / ADP1).
